Primary bile acid biosynthesis (SABIO-RK pathway)

1. Cholesterol + 1,2-Diacyl-sn-glycerol <-> Cholesterol ester + Acylglycerol
2. H2O + Glycodeoxycholate <-> Glycine + 3alpha,12alpha-Dihydroxy-5beta-cholanate
3. H2O + Taurodeoxycholate <-> Taurine + 3alpha,12alpha-Dihydroxy-5beta-cholanate
4. Propanoyl-CoA + Chenodeoxycholoyl-CoA <-> Coenzyme A + 3alpha,7alpha-Dihydroxy-5beta-cholestanoyl-CoA
5. Propanoyl-CoA + Choloyl-CoA <-> Coenzyme A + 3alpha,7alpha,12alpha-Trihydroxy-5beta-24-oxocholestanoyl-CoA
   acetyl-CoA C-acyltransferase (EC 2.3.1.16): Rattus norvegicus Scp2 (P11915)
6. Propanoyl-CoA + Chenodeoxyglycocholoyl-CoA <-> Coenzyme A + 3alpha,7alpha-Dihydroxy-5beta-24-oxocholestanoyl-CoA
7. NAD+ + 3alpha,7alpha,12alpha,24-Tetrahydroxy-5beta-cholestanoyl-CoA <-> NADH + H+ + 3alpha,7alpha,12alpha-Trihydroxy-5beta-24-oxocholestanoyl-CoA
8. 3alpha,7alpha,12alpha,24-Tetrahydroxy-5beta-cholestanoyl-CoA <-> H2O + 3alpha,7alpha,12alpha-Trihydroxy-5beta-cholest-24-enoyl-CoA
9. H+ + NADPH + O2 + 27-Hydroxycholesterol <-> H2O + NADP+ + 7-alpha,27-Dihydroxycholesterol
10. O2 + Cholesterol + Reduced acceptor <-> H2O + Acceptor + Cholest-5-ene-3beta,25-diol
11. Acyl-CoA + Cholesterol <-> Coenzyme A + Cholesterol ester
12. H+ + NADPH + O2 + 3alpha,7alpha-Dihydroxy-5beta-cholestane <-> H2O + NADP+ + 3alpha,7alpha,26-Trihydroxy-5beta-cholestane
   cholestanetriol 26-monooxygenase (EC 1.14.15.15): Rattus norvegicus
13. NAD+ + 3alpha,7alpha-Dihydroxy-5beta-cholestane <-> NADH + H+ + 7alpha-Hydroxy-5beta-cholestan-3-one
   3alpha-hydroxysteroid dehydrogenase (A-specific) (EC 1.1.1.213): Rattus norvegicus Akr1c9 (P23457)
14. NADP+ + 3alpha,7alpha-Dihydroxy-5beta-cholestane <-> H+ + NADPH + 7alpha-Hydroxy-5beta-cholestan-3-one
   3alpha-hydroxysteroid dehydrogenase (A-specific) (EC 1.1.1.213): Rattus norvegicus Akr1c9 (P23457)
   3alpha-hydroxysteroid dehydrogenase (B-specific) (EC 1.1.1.50): Homo sapiens AKR1C4 (P17516)
   inhibitors (-): Dexamethasone; Indomethacin
15. H+ + NADPH + O2 + 3alpha,7alpha-Dihydroxy-5beta-cholestane <-> H2O + NADP+ + 3alpha,7alpha,12alpha-Trihydroxy-5beta-cholestane
16. Glycine + Chenodeoxyglycocholoyl-CoA <-> Coenzyme A + Chenodeoxyglycocholate
17. H+ + NADPH + O2 + Cholest-5-ene-3beta,26-diol <-> H2O + NADP+ + Cholest-5-ene-3beta,7alpha,26-triol
18. NADH + H+ + 3-Oxo-5beta-cholanate <-> NAD+ + 3beta-Hydroxy-5beta-cholanate
   alcohol dehydrogenase (EC 1.1.1.1): Equus caballus P00328; Homo sapiens ADH1C (P00326)
19. H2O + Cholesterol ester <-> Carboxylate + Cholesterol
20. Glycine + Choloyl-CoA <-> Coenzyme A + Glycocholate
   bile acid-CoA:amino acid N-acyltransferase (EC 2.3.1.65): Bos taurus; Homo sapiens BAAT (Q14032); Rattus norvegicus
21. Glycine + Chenodeoxycholoyl-CoA <-> Coenzyme A + Glycochenodeoxycholate
   bile acid-CoA:amino acid N-acyltransferase (EC 2.3.1.65): Homo sapiens; Rattus norvegicus
22. Taurine + Choloyl-CoA <-> Coenzyme A + Taurocholate
   bile acid-CoA:amino acid N-acyltransferase (EC 2.3.1.65): Bos taurus; Gallus gallus; Homo sapiens BAAT (Q14032); Mus musculus Baat (Q91X34); Rattus norvegicus Baat (Q63276)
23. Taurine + Chenodeoxycholoyl-CoA <-> Coenzyme A + Taurochenodeoxycholate
   bile acid-CoA:amino acid N-acyltransferase (EC 2.3.1.65): Homo sapiens BAAT (Q14032); Rattus norvegicus
24. FAD + 3alpha,7alpha-Dihydroxy-5beta-cholestanoyl-CoA <-> FADH2 + 3alpha,7alpha-Dihydroxy-5beta-cholest-24-enoyl-CoA
25. H+ + NADPH + O2 + Cholest-5-ene-3beta,25-diol <-> H2O + NADP+ + Cholest-5-ene-3beta,7alpha,25-triol
26. NAD+ + 3alpha,7alpha,26-Trihydroxy-5beta-cholestane <-> NADH + H+ + 3alpha,7alpha-Dihydroxy-5beta-cholestan-26-al
27. NADP+ + 7alpha-Hydroxy-5beta-cholestan-3-one <-> H+ + NADPH + 7alpha-Hydroxycholest-4-en-3-one
   Delta4-3-oxosteroid 5beta-reductase (EC 1.3.1.3): Rattus norvegicus
28. NADP+ + 3alpha,7alpha,12alpha-Trihydroxy-5beta-cholestane <-> H+ + NADPH + 7alpha,12alpha-Dihydroxy-5beta-cholestan-3-one
   3alpha-hydroxysteroid dehydrogenase (A-specific) (EC 1.1.1.213): Rattus norvegicus Akr1c9 (P23457)
29. H+ + NADPH + O2 + 3alpha,7alpha,12alpha-Trihydroxy-5beta-cholestane <-> H2O + NADP+ + 3alpha,7alpha,12alpha,26-Tetrahydroxy-5beta-cholestane
   cholestanetriol 26-monooxygenase (EC 1.14.15.15): Rattus norvegicus Cyp27a1 (P17178)
30. NAD+ + 3alpha,7alpha,12alpha-Trihydroxy-5beta-cholestane <-> NADH + H+ + 7alpha,12alpha-Dihydroxy-5beta-cholestan-3-one
31. H+ + NADPH + O2 + Cholesterol <-> H2O + NADP+ + 24(S)-Hydroxycholesterol
   cholesterol 24-hydroxylase (EC 1.14.14.25): Homo sapiens CYP46A1 (Q9Y6A2)
32. O2 + Cholesterol <-> H2O2 + Cholest-4-en-3-one
33. H+ + NADPH + O2 + Cholesterol <-> H2O + NADP+ + 7alpha-Hydroxycholesterol
   cholesterol 7alpha-monooxygenase (EC 1.14.14.23): Homo sapiens CYP7A1 (P22680); Rattus norvegicus Cyp7a1 (P18125)
34. H+ + NADPH + O2 + Cholesterol <-> H2O + NADP+ + 24-Hydroxycholesterol
35. H2O + Glycocholate <-> Glycine + 3alpha,7alpha,12alpha-Trihydroxy-5beta-cholanate
   choloylglycine hydrolase (EC 3.5.1.24): Clostridium perfringens cbh (P54965)
36. H2O + Glycochenodeoxycholate <-> Glycine + Chenodeoxycholate
37. H2O + Taurocholate <-> Taurine + 3alpha,7alpha,12alpha-Trihydroxy-5beta-cholanate
   choloylglycine hydrolase (EC 3.5.1.24): Lactobacillus johnsonii cbsHbeta (P97038), Q9F660
38. H2O + Taurochenodeoxycholate <-> Taurine + Chenodeoxycholate
39. H2O + 3alpha,7alpha-Dihydroxy-5beta-cholest-24-enoyl-CoA <-> 3alpha,7alpha,24-Trihydroxy-5beta-cholestanoyl-CoA
40. NAD+ + H2O + 3alpha,7alpha-Dihydroxy-5beta-cholestan-26-al <-> NADH + H+ + 3alpha,7alpha-Dihydroxy-5beta-cholestanate
41. H+ + NADPH + O2 + 7alpha-Hydroxycholest-4-en-3-one <-> H2O + NADP+ + 7alpha,12alpha-Dihydroxycholest-4-en-3-one
   7alpha-hydroxycholest-4-en-3-one 12alpha-hydroxylase (EC 1.14.18.8): Oryctolagus cuniculus CYP8B1 (O02766)
42. NADP+ + 7alpha,12alpha-Dihydroxy-5beta-cholestan-3-one <-> H+ + NADPH + 7alpha,12alpha-Dihydroxycholest-4-en-3-one
   Delta4-3-oxosteroid 5beta-reductase (EC 1.3.1.3): Rattus norvegicus
43. NAD+ + 3alpha,7alpha,12alpha,26-Tetrahydroxy-5beta-cholestane <-> NADH + H+ + 3alpha,7alpha,12alpha-Trihydroxy-5beta-cholestan-26-al
   alcohol dehydrogenase (EC 1.1.1.1): Homo sapiens ADH1B (P00325)
   inhibitors (-): 1,10-Phenanthroline; Isobutyramide
44. 3alpha,7alpha,12alpha,26-Tetrahydroxy-5beta-cholestane <-> 5beta-Cyprinolsulfate
45. NADP+ + 7alpha-Hydroxycholesterol <-> H+ + NADPH + 7alpha-Hydroxycholest-4-en-3-one
46. NAD+ + 7alpha-Hydroxycholesterol <-> NADH + H+ + 7alpha-Hydroxycholest-4-en-3-one
   steroid Delta-isomerase (EC 1.1.1.145 5.3.3.1): Sus scrofa HSD3B (Q9N119)
   cholest-5-ene-3beta,7alpha-diol 3beta-dehydrogenase (EC 1.1.1.181): Oryctolagus cuniculus
47. H+ + NADPH + O2 + 24-Hydroxycholesterol <-> H2O + NADP+ + (24S)-Cholest-5-ene-3beta,7alpha,24-triol
48. ATP + Coenzyme A + 3alpha,7alpha,12alpha-Trihydroxy-5beta-cholanate <-> Diphosphate + AMP + Choloyl-CoA
49. 3alpha,7alpha,12alpha-Trihydroxy-5beta-cholanate <-> H2O + 3alpha,12alpha-Dihydroxy-5beta-chol-6-enoate
50. ATP + Coenzyme A + Chenodeoxycholate <-> Diphosphate + AMP + Chenodeoxycholoyl-CoA
51. Chenodeoxycholate <-> 3alpha-Hydroxy-5beta-cholanate
52. NAD+ + 3alpha,7alpha,24-Trihydroxy-5beta-cholestanoyl-CoA <-> NADH + H+ + 3alpha,7alpha-Dihydroxy-5beta-24-oxocholestanoyl-CoA
53. ATP + Coenzyme A + 3alpha,7alpha-Dihydroxy-5beta-cholestanate <-> Diphosphate + AMP + 3alpha,7alpha-Dihydroxy-5beta-cholestanoyl-CoA
54. 7alpha,12alpha-Dihydroxycholest-4-en-3-one <-> 7alpha,12alpha-Dihydroxy-5alpha-cholestan-3-one
55. NAD+ + H2O + 3alpha,7alpha,12alpha-Trihydroxy-5beta-cholestan-26-al <-> NADH + H+ + 3alpha,7alpha,12alpha-Trihydroxy-5beta-cholestanoate
56. H2O + Choloyl-CoA <-> Coenzyme A + 3alpha,7alpha,12alpha-Trihydroxy-5beta-cholanate
   palmitoyl-CoA hydrolase (EC 3.1.2.2): Homo sapiens BAAT (Q14032)
   bile-acid-CoA hydrolase (EC 2.8.3.25): Clostridium scindens baiF (P19413)
57. 2 H+ + 3alpha,12alpha-Dihydroxy-5beta-chol-6-enoate <-> 3alpha,12alpha-Dihydroxy-5beta-cholanate
58. ATP + Coenzyme A + 3alpha,7alpha,12alpha-Trihydroxy-5beta-cholestanoate <-> Diphosphate + AMP + 3alpha,7alpha,12alpha-Trihydroxy-5beta-cholestanoyl-CoA
   cholate---CoA ligase (EC 6.2.1.7): Rattus norvegicus Slc27a5 (Q9ES38)
59. FAD + 3alpha,7alpha,12alpha-Trihydroxy-5beta-cholestanoyl-CoA <-> FADH2 + 3alpha,7alpha,12alpha-Trihydroxy-5beta-cholest-24-enoyl-CoA